Pyridoxal 5'-phosphate salvage in Salmonella typhi

Class: Cofactor metabolism

Sub-pathway: pyridoxal 5'-phosphate from pyridoxal
Step 1 of 1: Pyridoxine/pyridoxal/pyridoxamine kinase, gene pdxK (STY2672), UniProt Q8Z4W1, EC 2.7.1.35
  pyridoxal + ATP = pyridoxal 5'-phosphate + ADP + H(+) [RHEA:10224]
  pyridoxine + ATP = pyridoxine 5'-phosphate + ADP + H(+) [RHEA:25108]
  pyridoxamine + ATP = pyridoxamine 5'-phosphate + ADP + H(+) [RHEA:25104]
  Cofactors: Mg(2+)
  Evidence for the pathway: by sequence model
Step 1 of 1: Putative pyridoxal kinase PdxY, gene pdxY (STY1672), UniProt Q8Z6Q3, EC 2.7.1.35
  pyridoxal + ATP = pyridoxal 5'-phosphate + ADP + H(+) [RHEA:10224]
  Cofactors: Mg(2+)
  Function: Pyridoxal kinase involved in the salvage pathway of pyridoxal 5'-phosphate (PLP). Catalyzes the phosphorylation of pyridoxal to PLP.
  Evidence for the pathway: by similarity

Sub-pathway: pyridoxamine 5'-phosphate from pyridoxamine
Step 1 of 1: Pyridoxine/pyridoxal/pyridoxamine kinase, gene pdxK (STY2672), UniProt Q8Z4W1, EC 2.7.1.35
  pyridoxal + ATP = pyridoxal 5'-phosphate + ADP + H(+) [RHEA:10224]
  pyridoxine + ATP = pyridoxine 5'-phosphate + ADP + H(+) [RHEA:25108]
  pyridoxamine + ATP = pyridoxamine 5'-phosphate + ADP + H(+) [RHEA:25104]
  Cofactors: Mg(2+)
  Evidence for the pathway: by sequence model

Sub-pathway: pyridoxal 5'-phosphate from pyridoxamine 5'-phosphate
Step 1 of 1: Pyridoxine/pyridoxamine 5'-phosphate oxidase, gene pdxH (STY1674), UniProt Q8Z6Q2, EC 1.4.3.5
  pyridoxamine 5'-phosphate + O2 + H2O = pyridoxal 5'-phosphate + H2O2 + NH4(+) [RHEA:15817]
  pyridoxine 5'-phosphate + O2 = pyridoxal 5'-phosphate + H2O2 [RHEA:15149]
  Cofactors: FMN
  Function: Catalyzes the oxidation of either pyridoxine 5'-phosphate (PNP) or pyridoxamine 5'-phosphate (PMP) into pyridoxal 5'-phosphate (PLP).
  Evidence for the pathway: by sequence model

Sub-pathway: pyridoxine 5'-phosphate from pyridoxine
Step 1 of 1: Pyridoxine/pyridoxal/pyridoxamine kinase, gene pdxK (STY2672), UniProt Q8Z4W1, EC 2.7.1.35
  pyridoxal + ATP = pyridoxal 5'-phosphate + ADP + H(+) [RHEA:10224]
  pyridoxine + ATP = pyridoxine 5'-phosphate + ADP + H(+) [RHEA:25108]
  pyridoxamine + ATP = pyridoxamine 5'-phosphate + ADP + H(+) [RHEA:25104]
  Cofactors: Mg(2+)
  Evidence for the pathway: by sequence model

Sub-pathway: pyridoxal 5'-phosphate from pyridoxine 5'-phosphate
Step 1 of 1: Pyridoxine/pyridoxamine 5'-phosphate oxidase, gene pdxH (STY1674), UniProt Q8Z6Q2, EC 1.4.3.5
  pyridoxamine 5'-phosphate + O2 + H2O = pyridoxal 5'-phosphate + H2O2 + NH4(+) [RHEA:15817]
  pyridoxine 5'-phosphate + O2 = pyridoxal 5'-phosphate + H2O2 [RHEA:15149]
  Cofactors: FMN
  Evidence for the pathway: by sequence model
